Curated chemical-gene interactions, Comparative Toxicogenomics Database
Organism: Aphis gossypii

The compound results in decreased activity of protein:
- ACHE (PMID 12210959)

Compound: methamidophos (MeSH C014655)
